Text mining of the figure suggests these Homo sapiens genes: TLR4, MYD88, TLR7, TRAF6, TRAF3, IRAK2, IRAK1, IRAK4, TAB2, TAB3, TAB1, FADD, CASP3, MLKL, NLRP3

Caption: TLR-mediated signaling pathway. The activation of TLR (toll like receptor) 1–2, 4–6, or 10 by lipids, lipoproteins or membrane-anchored proteins and the activation of TLR7-9, 11–13 by virus-derived nucleic acids induce the dimerization of TLRs and the recruitment of Myd88 (myeloid differentiation factor 88) and IRAKs via homotypic interaction domains, forming the Myddosome. IRAKs catalyze phosphorylation cascade leading to the recruitment of TRAF6 [tumor necrosis factor (TNF) receptor associated factor 6]. In turn, TRAF6 promotes the activation by proximity of TAK1 (tumor growth factor-β-activated kinase 1)/TAB1-3 (transforming growth factor-activated kinase1-binding protein 1, 2, and 3) and the IKK (Inhibitor of κB kinase) complexes that result in the activation of MAPK (Mitogen-activated protein kinases), NF-κB (nuclear factor-kappa B)-signaling pathways, and pro-inflammatory response. TLR3 and TLR4 stimulation induces the recruitment of TRIF (TIR-domain-containing adaptor-inducing IFN-β) through a TIR-TIR homotypic interaction. The adaptor TRAM (Trif-related adaptor molecule) serves as a bridge between TLR4 and TRIF. In turn TRIF can recruit TRAF3 that engages IFN (Interferon) response, TRAF6 that leads to MAPK and NF-κB activation, or the kinases RIP (Receptor Interacting Protein) 1 and/or RIP3. When poly-ubiquitinated, RIP1 can recruit TAK1/TAB1-3 and IKK complexes and activates the pro-inflammatory response. In a non-ubiquitinated form, RIP1 can assemble with FADD and caspase-8 to form the ripoptosome that leads to caspase cascade activation and apoptotic cell death or can activate RIP3 in the necrosome. RIP3 catalyzes the activating phosphorylation of MLKL, which oligomerizes and translocates into the plasma membrane to form pores and induces necroptosis. The DAI (DNA-dependent activator of IRFs) can also directly recruit RIP3 via RHIM homotypic interaction to induce MLKL phosphorylation and necroptosis in response to virus-derived nucleic acids. The necrosome has also the ability to induce ROS (Reactive oxygen species) production resulting in NLRP3 (NOD (Nucleotide-binding oligomerization domain)-like receptor protein) inflammasome and pyroptosis (details of pyroptosis available in ). The TLR-mediated production of TNF-α can induce an autocrine stimulation of TNFR1 that can lead to RIP1 engagement and an amplification of the signal.
Paper: Cross Kingdom Immunity: The Role of Immune Receptors and Downstream Signaling in Animal and Plant Cell Death. Thibault Roudaire, et al. Front Immunol. 2020;11:612452. PMC7982415, F2
Pathway figure: TLR-mediated signaling pathway
